Cytochrome P450 2U1 (gene CYP2U1, UniProt Q0IIF9, BMDBP00042)

Organism: Bos taurus
Type: enzyme
EC: 1.14.14.80
General function: Secondary metabolites biosynthesis, transport and catabolism
Specific function: Catalyzes the hydroxylation of arachidonic acid, docosahexaenoic acid and other long chain fatty acids. May modulate the arachidonic acid signaling pathway and play a role in other fatty acid signaling processes (By similarity).

Reactions:
Arachidonic acid + Oxygen => 19(S)-HETE + Water
Melatonin + Oxygen + Reduced flavoprotein => 6-Hydroxymelatonin + Water + Oxidized flavoprotein

Associated metabolites:
NADP; Iron; Heme

Pathways:
Arachidonic Acid Metabolism (SMP0087220); Caffeine Metabolism (SMP0087186); Estrone Metabolism (SMP0087272); Tryptophan Metabolism (SMP0087237)